Papss2 (MGI:MGI:1330223)
Organism: Mus musculus
Type: Gene Ontology causal activity model

Annotated activities:
- Papss2 has adenylylsulfate kinase activity [PMID 10559207]
- Papss2 acts causally upstream of or within sulfate assimilation [PMID 10559207]
- Papss2 acts causally upstream of or within blood coagulation [PMID 8835524]
- Papss2 acts causally upstream of or within bone development [PMID 624676]
- Papss2 has sulfate adenylyltransferase (ATP) activity [PMID 10559207]